Automatic matches of the figure's words to Homo sapiens gene names (unchecked): CXCL8, TNF, IL6, IL18

Caption: Our correlative data, together with previous findings reporting in cultured cells a direct effect of resistin on the expression of IL-1β, IL-6, IL-8 and TNF-α, are compatible with the existence of a multi-cytokine resistin pathway which is associated with several IR/LGI-related risk factors and major adverse cardiovascular events (MACE).
Paper: Suggestive evidence of a multi-cytokine resistin pathway in humans and its role on cardiovascular events in high-risk individuals. Claudia Menzaghi, et al. Sci Rep. 2017;7:44337. PMC5349527, Figure 1
Pathway figure: Suggestive evidence of a multi-cytokine resistin pathway in humans and its role on cardiovascular events in high-risk individuals
